# Monosialylgalactosylgloboside
KEGG glycan G00098
Also called: MSGG; Monosialyl-Gb5; SSEA-4; V3NeuAc-Gb5Cer; (Gal)3 (GalNAc)1 (Glc)1 (Neu5Ac)1 (Cer)1

## Properties
- Mass: 1143 (Cer)
- Composition: (Gal)3 (GalNAc)1 (Glc)1 (Neu5Ac)1 (Cer)1

## Pathways
- Glycosphingolipid biosynthesis - globo and isoglobo series (map00603)
- Metabolic pathways (map01100)

## Classification
- Lipids > SP  Sphingolipids > SP06 Acidic glycosphingolipids > SP0601 Gangliosides
- Cancer-associated carbohydrates [br08441.html] > Glycosphingolipid

## Comment
- Tumor marker: SSEA-4
